Compound: Corticotropin releasing hormone
KEGG compound C16079
Also called: Corticoliberin; CRH

## Properties
* Sequence: Ser Glu Glu Pro Pro Ile Ser Leu Asp Leu Thr Phe His Leu Leu Arg Glu Val Leu Glu Met Ala Arg Ala Glu Gln Leu Ala Gln Gln Ala His Ser Asn Arg Lys Leu Met Glu Ile Ile-NH2
* Type: Peptide
* Organism: Homo sapiens

## Classification
* Compounds with biological roles > Hormones and transmitters > Peptide hormones > Corticotropin-releasing hormone
* Bioactive peptides > Hypothalamic hormones > Corticotropin-releasing hormone

## Cross-references
* PubChem: 47205389
* ChEBI: 65312
* NIKKAJI: J356.746J
